MNXR202615: reaction in the MetaNetX namespace

Reaction: 5'-deoxyadenosine (MNXM1103313) + cob(III)alamin (MNXM736798) + geneticin (MNXM738020) + L-methionine (MNXM738804) = S-adenosyl-L-methionine (MNXM1363767) + gentamicin X2 (MNXM54877) + Methylcobalamin (MNXM727391)
Mass and charge balanced.

The same reaction in each source database:
- MetaCyc RXN-23822: S-adenosyl-L-methionine + gentamicin X2 + methylcob(III)alamin => geneticin + 5'-deoxyadenosine + L-methionine + cob(III)alamin
- Rhea 77223: gentamicin X2 + methylcob(III)alamin + S-adenosyl-L-methionine = geneticin + cob(III)alamin + 5'-deoxyadenosine + L-methionine
